KIAA0468
Organism: Homo sapiens

Ligands in cell-cell communication lists:
PTN (Pleiotrophin): listed by Pavlicev 2017